Reaction: H2O + TRPIITTA-p-nitroanilide <-> 4-Nitroaniline + TRPIITTA (SABIO-RK)
MetaNetX Reaction: MNXR130708

Human rhinovirus 2: picornain 2A (EC 3.4.22.29).
  - TRPIITTA-p-nitroanilide + H2O => TRPIITTA + 4-Nitroaniline; recombinant; pH 7.5, 35 °C; concentration(TRPIITTA-p-nitroanilide) 0.00025 M, concentration(unknown compound) 5e-08 M, Km(TRPIITTA-p-nitroanilide) 9.7e-08 M
Also curated for: Human rhinovirus 2 EC 3.4.22.29 picornain 2A (PMID 9207196).